gjb1b (ZFIN:ZDB-GENE-050616-3)
GO-CAM causal activity model. Organism: Danio rerio.

Annotated activities:
- gjb1b acts causally upstream of or within retina development in camera-type eye [mutant phenotype: PMID 30924555]
- gjb1b acts causally upstream of or within glial cell development [mutant phenotype: PMID 30924555]